SDC1 (SGD:S000002877)
GO-CAM causal activity model. Organism: Saccharomyces cerevisiae S288C.

Annotated activities:
- SDC1 acts in subtelomeric heterochromatin formation [PMID 11687631]
Other statements:
- SDC1 (contributes to histone H3K4 methyltransferase activity) [PMID 11742990]
- SDC1 (part of Set1C/COMPASS complex) [PMID 11687631]